Ortholog: L-carnitine---corrinoid protein Co-methyltransferase
KEGG ortholog K25600
Symbol: mtcB
EC: 2.1.1.383
